Organism: Mus musculus
Source: TRRUST v2
Content: regulatory links found by sentence-based text mining and checked by hand

Activated targets (1):
- Maoa (monoamine oxidase A): PMID 22169038

Targets, direction not stated (4):
- Pcsk2 (proprotein convertase subtilisin/kexin type 2): PMID 17485352
- Pkd1 (polycystin 1, transient receptor potential channel interacting): PMID 18356286
- Pcsk1 (proprotein convertase subtilisin/kexin type 1): PMID 17485352, 18356286
- Mc4r (melanocortin 4 receptor): PMID 21664420

Transcription factor: Nhlh2 (nescient helix loop helix 2)
